ZNF787 (zinc finger protein 787)
Signalling relations curated in SPIKE. Organism: Homo sapiens.

- Upstream: ATM regulates (effect not stated) ZNF787 by phosphorylation [Matsuoka 2007, PMID 17525332]